carvacrol
Rattus norvegicus, Comparative Toxicogenomics Database, MeSH C073316

Carvacrol results in increased expression of mRNA:
- Bcl2, Nfe2l2, Nqo1 (PMID 39318027)

Carvacrol results in decreased expression of mRNA:
- Bax, Map1lc3b (PMID 39318027)

Carvacrol results in decreased activity of protein:
- Ache (PMID 29852196)

Carvacrol results in increased activity of protein:
- Trpa1 (PMID 16617338)

Interactions in context:
- [propiconazole co-treated with carvacrol] results in decreased activity of ACHE protein (PMID 29852196)
- carvacrol inhibits the reaction [Thioacetamide results in increased expression of ACTA2 protein] (PMID 34155936)
- carvacrol inhibits the reaction [Poloxamer results in decreased secretion of ADIPOQ protein] (PMID 29071762)
- carvacrol promotes the reaction [Simvastatin inhibits the reaction [Poloxamer results in decreased secretion of ADIPOQ protein]] (PMID 29071762)
- carvacrol inhibits the reaction [Mercuric Chloride results in increased expression of AGER mRNA] (PMID 39105374)
- carvacrol inhibits the reaction [sodium arsenite results in increased expression of AGER mRNA] (PMID 39318027)
- carvacrol inhibits the reaction [Thioacetamide results in decreased expression of ALB protein] (PMID 34155936)
- carvacrol inhibits the reaction [Mercuric Chloride results in increased expression of APAF1 mRNA] (PMID 39105374)
- carvacrol inhibits the reaction [sodium arsenite results in increased expression of APAF1 mRNA] (PMID 39318027)
- carvacrol inhibits the reaction [Cadmium results in increased expression of BAX protein] (PMID 35316447)
- carvacrol inhibits the reaction [Ethanol results in increased expression of BAX protein] (PMID 37499997)
- carvacrol inhibits the reaction [Mercuric Chloride results in increased expression of BAX mRNA] (PMID 39105374)
- carvacrol inhibits the reaction [sodium arsenite results in increased expression of BAX mRNA] (PMID 39318027)
- carvacrol inhibits the reaction [Ethanol results in decreased expression of BCL2 protein] (PMID 37499997)
- carvacrol inhibits the reaction [Mercuric Chloride results in decreased expression of BCL2 mRNA] (PMID 39105374)
- carvacrol inhibits the reaction [sodium arsenite results in decreased expression of BCL2 mRNA] (PMID 39318027)
- carvacrol inhibits the reaction [Cadmium results in increased expression of BCL3 protein] (PMID 35316447)
- carvacrol inhibits the reaction [Mercuric Chloride results in increased expression of BECN1 mRNA] (PMID 39105374)
- carvacrol inhibits the reaction [sodium arsenite results in increased expression of BECN1 mRNA] (PMID 39318027)
- carvacrol inhibits the reaction [sodium arsenite results in increased expression of BECN1 protein] (PMID 39318027)
- carvacrol inhibits the reaction [Cadmium results in increased expression of CASP3 protein] (PMID 35316447)
- carvacrol inhibits the reaction [Mercuric Chloride results in increased expression of CASP3 mRNA] (PMID 39105374)
- carvacrol inhibits the reaction [Poloxamer results in increased expression of CASP3 protein] (PMID 29071762)
- carvacrol inhibits the reaction [propiconazole results in increased expression of CASP3 protein] (PMID 29852196)
- carvacrol inhibits the reaction [Simvastatin promotes the reaction [Poloxamer results in increased expression of CASP3 protein]] (PMID 29071762)
- carvacrol inhibits the reaction [sodium arsenite results in increased expression of CASP3 mRNA] (PMID 39318027)
- carvacrol inhibits the reaction [sodium arsenite results in increased expression of CASP3 protein] (PMID 39318027)
- carvacrol inhibits the reaction [Thioacetamide results in increased expression of CASP3 protein] (PMID 34155936)
- carvacrol inhibits the reaction [Mercuric Chloride results in increased expression of CASP9 mRNA] (PMID 39105374)
- carvacrol inhibits the reaction [sodium arsenite results in increased expression of CASP9 mRNA] (PMID 39318027)
- carvacrol inhibits the reaction [Cadmium results in decreased activity of CAT protein] (PMID 35316447)
- carvacrol inhibits the reaction [Ethanol results in decreased expression of CAT protein] (PMID 37499997)
- carvacrol inhibits the reaction [Mercuric Chloride results in decreased activity of CAT protein] (PMID 39105374)
- carvacrol inhibits the reaction [Poloxamer results in decreased activity of CAT protein] (PMID 29071762)
- carvacrol inhibits the reaction [propiconazole results in decreased activity of CAT protein] (PMID 29852196)
- carvacrol inhibits the reaction [sodium arsenite results in decreased activity of CAT protein] (PMID 39318027)
- carvacrol promotes the reaction [Simvastatin inhibits the reaction [Poloxamer results in decreased activity of CAT protein]] (PMID 29071762)
- carvacrol inhibits the reaction [Poloxamer results in increased secretion of CKM protein] (PMID 29071762)
- carvacrol inhibits the reaction [Simvastatin results in increased secretion of CKM protein] (PMID 29071762)
- carvacrol inhibits the reaction [Thioacetamide results in increased expression of ENPP2 protein] (PMID 34155936)
- carvacrol affects the reaction [Streptozocin results in decreased expression of FSHB protein] (PMID 32153207)
- carvacrol affects the reaction [Streptozocin results in decreased expression of FSHR mRNA] (PMID 32153207)
- carvacrol affects the reaction [Streptozocin results in decreased expression of FSHR protein] (PMID 32153207)
- carvacrol inhibits the reaction [sodium arsenite results in decreased expression of GCLC mRNA] (PMID 39318027)
- carvacrol inhibits the reaction [sodium arsenite results in decreased expression of GCLM mRNA] (PMID 39318027)
- carvacrol inhibits the reaction [Cadmium results in increased expression of GFAP protein] (PMID 35316447)
- carvacrol inhibits the reaction [propiconazole results in increased expression of GFAP protein] (PMID 29852196)
- carvacrol inhibits the reaction [sodium arsenite results in increased activity of GPT protein] (PMID 39318027)
- carvacrol inhibits the reaction [Thioacetamide results in increased activity of GPT protein] (PMID 34155936)
- carvacrol inhibits the reaction [Ethanol results in decreased expression of GPX1 protein] (PMID 37499997)
- carvacrol inhibits the reaction [sodium arsenite results in decreased expression of HMOX1 mRNA] (PMID 39318027)
- carvacrol inhibits the reaction [Cadmium results in increased expression of IL1B mRNA] (PMID 35316447)
- carvacrol inhibits the reaction [Mercuric Chloride results in increased expression of IL1B mRNA] (PMID 39105374)
- carvacrol inhibits the reaction [sodium arsenite results in increased expression of IL1B mRNA] (PMID 39318027)
- carvacrol inhibits the reaction [Thioacetamide results in increased expression of IL1B protein] (PMID 34155936)
- carvacrol inhibits the reaction [Mercuric Chloride results in increased expression of IL6 mRNA] (PMID 39105374)
- carvacrol inhibits the reaction [sodium arsenite results in increased expression of IL6 mRNA] (PMID 39318027)
- carvacrol affects the reaction [Streptozocin results in decreased expression of INS1 protein] (PMID 32153207)
- carvacrol inhibits the reaction [Mercuric Chloride results in increased expression of JAK2 mRNA] (PMID 39105374)
- carvacrol inhibits the reaction [Poloxamer results in increased secretion of LEP protein] (PMID 29071762)
- carvacrol affects the reaction [Streptozocin results in decreased expression of LHB protein] (PMID 32153207)
- carvacrol affects the reaction [Streptozocin results in decreased expression of LHCGR mRNA] (PMID 32153207)
- carvacrol affects the reaction [Streptozocin results in decreased expression of LHCGR protein] (PMID 32153207)
- carvacrol inhibits the reaction [Cadmium results in increased expression of MAO protein] (PMID 35316447)
- carvacrol inhibits the reaction [Mercuric Chloride results in increased expression of MAP1LC3A mRNA] (PMID 39105374)
- carvacrol inhibits the reaction [sodium arsenite results in increased expression of MAP1LC3A mRNA] (PMID 39318027)
- carvacrol inhibits the reaction [Mercuric Chloride results in increased expression of MAP1LC3B mRNA] (PMID 39105374)
- carvacrol inhibits the reaction [sodium arsenite results in increased expression of MAP1LC3B mRNA] (PMID 39318027)
- carvacrol inhibits the reaction [Cadmium results in increased expression of MAPK14 protein] (PMID 35316447)
- carvacrol inhibits the reaction [Poloxamer results in increased secretion of MB protein] (PMID 29071762)
- carvacrol inhibits the reaction [Cadmium results in increased expression of MMP13 mRNA] (PMID 35316447)
- carvacrol inhibits the reaction [Thioacetamide results in increased expression of MMP3 protein] (PMID 34155936)
- carvacrol inhibits the reaction [Cadmium results in increased expression of MMP9 mRNA] (PMID 35316447)
- carvacrol inhibits the reaction [Thioacetamide results in increased expression of MMP9 protein] (PMID 34155936)
- carvacrol inhibits the reaction [Cadmium results in increased expression of MPO protein] (PMID 35316447)
- carvacrol inhibits the reaction [sodium arsenite results in decreased expression of NFE2L2 mRNA] (PMID 39318027)
- carvacrol inhibits the reaction [Thioacetamide results in decreased expression of NFE2L2 protein] (PMID 34155936)
- carvacrol inhibits the reaction [Ethanol results in increased expression of NFKB1 protein] (PMID 37499997)
- carvacrol inhibits the reaction [Mercuric Chloride results in increased expression of NFKB1 mRNA] (PMID 39105374)
- carvacrol inhibits the reaction [sodium arsenite results in increased expression of NFKB1 mRNA] (PMID 39318027)
- carvacrol inhibits the reaction [Mercuric Chloride results in decreased expression of NFKBIA mRNA] (PMID 39105374)
- carvacrol inhibits the reaction [Mercuric Chloride results in increased expression of NLRP3 mRNA] (PMID 39105374)
- carvacrol inhibits the reaction [sodium arsenite results in increased expression of NLRP3 mRNA] (PMID 39318027)
- carvacrol inhibits the reaction [Cadmium results in increased expression of NOS1 protein] (PMID 35316447)
- carvacrol inhibits the reaction [Cadmium results in increased expression of NOS2 protein] (PMID 35316447)
- carvacrol inhibits the reaction [Mercuric Chloride results in increased expression of NOS2 mRNA] (PMID 39105374)
- carvacrol inhibits the reaction [Thioacetamide results in increased expression of NOS2 protein] (PMID 34155936)
- carvacrol inhibits the reaction [Ethanol results in increased expression of NOX1 protein] (PMID 37499997)
- carvacrol inhibits the reaction [Ethanol results in increased expression of NOX4 protein] (PMID 37499997)
- carvacrol inhibits the reaction [sodium arsenite results in decreased expression of NQO1 mRNA] (PMID 39318027)
- carvacrol affects the reaction [Streptozocin results in decreased expression of NR5A1 mRNA] (PMID 32153207)
- carvacrol affects the reaction [Streptozocin results in decreased expression of NR5A1 protein] (PMID 32153207)
- carvacrol inhibits the reaction [Cadmium results in increased expression of PTGS2 protein] (PMID 35316447)
- carvacrol inhibits the reaction [Mercuric Chloride results in increased expression of PTGS2 mRNA] (PMID 39105374)
- carvacrol inhibits the reaction [propiconazole results in increased expression of PTGS2 protein] (PMID 29852196)
- carvacrol inhibits the reaction [Thioacetamide results in increased expression of TGFB1 protein] (PMID 34155936)
- carvacrol inhibits the reaction [Cadmium results in increased expression of TNF mRNA] (PMID 35316447)
- carvacrol inhibits the reaction [Ethanol results in increased expression of TNF protein] (PMID 37499997)
- carvacrol inhibits the reaction [Mercuric Chloride results in increased expression of TNF mRNA] (PMID 39105374)
- carvacrol inhibits the reaction [sodium arsenite results in increased expression of TNF mRNA] (PMID 39318027)
- carvacrol inhibits the reaction [Mercuric Chloride results in increased expression of TP53 mRNA] (PMID 39105374)
- carvacrol inhibits the reaction [sodium arsenite results in increased expression of TP53 mRNA] (PMID 39318027)
- carvacrol binds to and results in increased activity of TRPV3 protein (PMID 20086034)
- [carvacrol binds to and results in increased activity of TRPV3 protein] which results in increased transport of Calcium (PMID 20086034)
- [carvacrol results in increased activity of TRPV3 protein] which results in increased transport of Calcium (PMID 16617338)
- Ruthenium Red inhibits the reaction [[carvacrol binds to and results in increased activity of TRPV3 protein] which results in increased transport of Calcium] (PMID 20086034)
- carvacrol inhibits the reaction [Thioacetamide results in increased expression of TXN protein] (PMID 34155936)

Effects on cell and tissue processes:
- carvacrol inhibits the reaction [sodium arsenite results in increased alkaline phosphatase activity], in Serum (PMID 39318027)
- carvacrol inhibits the reaction [Thioacetamide results in increased alkaline phosphatase activity], in Serum (PMID 34155936)
- carvacrol inhibits the reaction [[Thioacetamide results in increased bilirubin transport] which results in increased abundance of Bilirubin], in Serum (PMID 34155936)
- carvacrol inhibits the reaction [[Cadmium results in decreased catalase activity] which results in decreased activity of CAT protein], in Brain (PMID 35316447)
- carvacrol inhibits the reaction [[sodium arsenite results in decreased catalase activity] which results in decreased activity of CAT protein], in Liver (PMID 39318027)
- carvacrol results in increased cell death, in Molar, Dental Pulp, Stem Cells, Cells, Cultured (PMID 28758259)
- carvacrol inhibits the reaction [Thioacetamide results in increased cell population proliferation], in Bile Ducts, Epithelial Cells (PMID 34155936)
- carvacrol results in decreased cell population proliferation, in Molar, Dental Pulp, Stem Cells, Cells, Cultured (PMID 28758259)
- carvacrol inhibits the reaction [Poloxamer results in decreased cholesterol homeostasis], in Serum (PMID 29071762)
- carvacrol inhibits the reaction [[Poloxamer results in decreased cholesterol homeostasis] which results in increased abundance of Cholesterol], in Serum (PMID 29071762)
- carvacrol promotes the reaction [Simvastatin inhibits the reaction [Poloxamer results in decreased cholesterol homeostasis]], in Serum (PMID 29071762)
- carvacrol promotes the reaction [Simvastatin inhibits the reaction [[Poloxamer results in decreased cholesterol homeostasis] which results in increased abundance of Cholesterol]], in Serum (PMID 29071762)
- carvacrol inhibits the reaction [Thioacetamide results in increased collagen fibril organization], in Liver (PMID 34155936)
- carvacrol inhibits the reaction [[Thioacetamide results in increased detection of oxidative stress] which results in decreased abundance of Glutathione], in Liver (PMID 34155936)
- carvacrol inhibits the reaction [[Thioacetamide results in increased detection of oxidative stress] which results in increased abundance of Malondialdehyde], in Liver (PMID 34155936)
- carvacrol inhibits the reaction [[Thioacetamide results in increased detection of oxidative stress] which results in increased abundance of Nitrogen Oxides], in Liver (PMID 34155936)
- carvacrol inhibits the reaction [[Cadmium results in increased DNA modification] which results in increased abundance of 8-Hydroxy-2'-Deoxyguanosine], in Brain (PMID 35316447)
- carvacrol inhibits the reaction [propiconazole results in decreased exploration behavior] (PMID 29852196)
- carvacrol inhibits the reaction [propiconazole results in decreased glutathione biosynthetic process], in Brain (PMID 29852196)
- carvacrol inhibits the reaction [[Cadmium affects glutathione metabolic process] which results in decreased abundance of Glutathione], in Brain (PMID 35316447)
- carvacrol inhibits the reaction [[Mercuric Chloride results in decreased glutathione metabolic process] which results in decreased abundance of Glutathione], in Lung (PMID 39105374)
- carvacrol inhibits the reaction [Poloxamer results in increased glutathione metabolic process], in Liver (PMID 29071762)
- carvacrol inhibits the reaction [[Poloxamer results in increased glutathione metabolic process] which results in decreased abundance of Glutathione], in Liver (PMID 29071762)
- carvacrol inhibits the reaction [[sodium arsenite affects glutathione metabolic process] which results in increased abundance of Glutathione], in Liver (PMID 39318027)
- carvacrol promotes the reaction [Simvastatin inhibits the reaction [Poloxamer results in increased glutathione metabolic process]], in Liver (PMID 29071762)
- carvacrol promotes the reaction [Simvastatin inhibits the reaction [[Poloxamer results in increased glutathione metabolic process] which results in decreased abundance of Glutathione]], in Liver (PMID 29071762)
- carvacrol inhibits the reaction [Cadmium results in decreased glutathione peroxidase activity], in Brain (PMID 35316447)
- carvacrol inhibits the reaction [Mercuric Chloride results in decreased glutathione peroxidase activity], in Lung (PMID 39105374)
- carvacrol inhibits the reaction [sodium arsenite results in decreased glutathione peroxidase activity], in Liver (PMID 39318027)
- carvacrol inhibits the reaction [Poloxamer results in decreased high-density lipoprotein particle assembly], in Serum (PMID 29071762)
- carvacrol promotes the reaction [Simvastatin inhibits the reaction [Poloxamer results in decreased high-density lipoprotein particle assembly]], in Serum (PMID 29071762)
- carvacrol inhibits the reaction [[sodium arsenite results in increased L-alanine:2-oxoglutarate aminotransferase activity] which results in increased activity of GPT protein], in Serum (PMID 39318027)
- carvacrol inhibits the reaction [sodium arsenite results in increased L-aspartate:2-oxoglutarate aminotransferase activity], in Serum (PMID 39318027)
- carvacrol inhibits the reaction [Thioacetamide results in increased L-aspartate:2-oxoglutarate aminotransferase activity], in Serum (PMID 34155936)
- carvacrol inhibits the reaction [Mercuric Chloride results in increased leukocyte migration involved in inflammatory response], in Lung (PMID 39105374)
- carvacrol inhibits the reaction [sodium arsenite results in increased leukocyte migration involved in inflammatory response], in Liver (PMID 39318027)
- carvacrol inhibits the reaction [Thioacetamide results in increased leukocyte migration involved in inflammatory response], in Liver (PMID 34155936)
- carvacrol inhibits the reaction [propiconazole results in increased lipid catabolic process], in Brain (PMID 29852196)
- carvacrol inhibits the reaction [[Cadmium results in increased lipid oxidation] which results in increased abundance of Malondialdehyde], in Brain (PMID 35316447)
- carvacrol inhibits the reaction [[Mercuric Chloride results in increased lipid oxidation] which results in increased abundance of Malondialdehyde], in Lung (PMID 39105374)
- carvacrol inhibits the reaction [Poloxamer results in increased lipid oxidation], in Liver (PMID 29071762)
- carvacrol inhibits the reaction [[Poloxamer results in increased lipid oxidation] which results in increased abundance of Thiobarbituric Acid Reactive Substances], in Liver (PMID 29071762)
- carvacrol inhibits the reaction [[sodium arsenite results in increased lipid oxidation] which results in increased abundance of Malondialdehyde], in Liver (PMID 39318027)
- carvacrol promotes the reaction [Simvastatin inhibits the reaction [Poloxamer results in increased lipid oxidation]], in Liver (PMID 29071762)
- carvacrol promotes the reaction [Simvastatin inhibits the reaction [[Poloxamer results in increased lipid oxidation] which results in increased abundance of Thiobarbituric Acid Reactive Substances]], in Liver (PMID 29071762)
- carvacrol inhibits the reaction [propiconazole results in increased negative regulation of glutathione peroxidase activity], in Brain (PMID 30392869)
- carvacrol inhibits the reaction [Poloxamer results in increased negative regulation of low-density lipoprotein particle clearance], in Serum (PMID 29071762)
- carvacrol promotes the reaction [Simvastatin inhibits the reaction [Poloxamer results in increased negative regulation of low-density lipoprotein particle clearance]], in Serum (PMID 29071762)
- carvacrol inhibits the reaction [propiconazole results in increased negative regulation of multicellular organism growth], in Brain (PMID 30392869)
- carvacrol inhibits the reaction [propiconazole results in increased negative regulation of superoxide dismutase activity], in Brain (PMID 30392869)
- carvacrol inhibits the reaction [Ethanol results in increased positive regulation of lipid catabolic process], in Stomach (PMID 37499997)
- carvacrol inhibits the reaction [Poloxamer results in increased positive regulation of nitric oxide biosynthetic process], in Liver (PMID 29071762)
- carvacrol inhibits the reaction [[Cadmium affects prostaglandin metabolic process] which results in increased abundance of Dinoprostone], in Brain (PMID 35316447)
- carvacrol inhibits the reaction [Thioacetamide results in increased protein-glutamine gamma-glutamyltransferase activity], in Serum (PMID 34155936)
- carvacrol affects the reaction [Streptozocin affects spermatogenesis], in Testis (PMID 32153207)
- carvacrol inhibits the reaction [Cadmium results in decreased superoxide dismutase activity], in Brain (PMID 35316447)
- carvacrol inhibits the reaction [Mercuric Chloride results in decreased superoxide dismutase activity], in Lung (PMID 39105374)
- carvacrol inhibits the reaction [sodium arsenite results in decreased superoxide dismutase activity], in Liver (PMID 39318027)
- carvacrol affects the reaction [[Streptozocin affects testosterone biosynthetic process] which results in decreased abundance of Testosterone], in Serum (PMID 32153207)
- carvacrol inhibits the reaction [Poloxamer results in decreased triglyceride homeostasis], in Serum (PMID 29071762)
- carvacrol inhibits the reaction [[Poloxamer results in decreased triglyceride homeostasis] which results in increased abundance of Triglycerides], in Serum (PMID 29071762)
- carvacrol promotes the reaction [Simvastatin inhibits the reaction [Poloxamer results in decreased triglyceride homeostasis]], in Serum (PMID 29071762)
- carvacrol promotes the reaction [Simvastatin inhibits the reaction [[Poloxamer results in decreased triglyceride homeostasis] which results in increased abundance of Triglycerides]], in Serum (PMID 29071762)
- carvacrol inhibits the reaction [propiconazole results in increased vacuole organization], in Cerebral Cortex, Extracellular Space (PMID 29852196)
- carvacrol inhibits the reaction [propiconazole results in increased vacuole organization], in Cerebral Cortex, Intracellular Space (PMID 29852196)
- carvacrol inhibits the reaction [propiconazole results in decreased visual learning] (PMID 29852196)
